fgf3 (ZFIN:ZDB-GENE-980526-178)
GO-CAM causal activity model. Organism: Danio rerio.

Annotated activities:
- fgf3 has fibroblast growth factor receptor binding [direct assay: PMID 8622866]
- fgf3 acts causally upstream of or within dorsal/ventral pattern formation [mutant phenotype: PMID 15151985]
- fgf3 acts causally upstream of or within positive regulation of Wnt signaling pathway [genetic interaction: PMID 14757644]
- fgf3 acts causally upstream of or within anterior/posterior pattern specification [genetic interaction: PMID 15342476]
- fgf3 acts causally upstream of or within rhombomere 5 development [genetic interaction: PMID 12835397]
- fgf3 acts causally upstream of or within cell fate specification [genetic interaction: PMID 15262889]
- fgf3 acts causally upstream of or within vestibular receptor cell development [mutant phenotype: PMID 17013878]
- fgf3 acts causally upstream of or within skeletal system development [mutant phenotype: PMID 15228953]
- fgf3 acts causally upstream of or within ectodermal placode development [genetic interaction: PMID 24677486]
- fgf3 acts causally upstream of or within rhombomere 6 development [genetic interaction: PMID 12835397]
- fgf3 acts causally upstream of or within adenohypophysis development [mutant phenotype: PMID 18514643]
- fgf3 acts causally upstream of or within otic placode formation [genetic interaction: PMID 17522161]
- fgf3 acts causally upstream of or within neurohypophysis development [mutant phenotype: PMID 23404108]
- fgf3 acts causally upstream of or within peripheral nervous system development [genetic interaction: PMID 17215310]
- fgf3 acts causally upstream of or within neuron fate specification [genetic interaction: PMID 16256099]
- fgf3 acts causally upstream of or within cartilage development [mutant phenotype: PMID 15509770]
- fgf3 acts causally upstream of or within embryonic pattern specification [genetic interaction: PMID 16873584]
- fgf3 acts causally upstream of or within otic vesicle development [genetic interaction: PMID 24677486]
- fgf3 acts causally upstream of or within neural crest cell development [mutant phenotype: PMID 23992145]
- fgf3 acts causally upstream of or within embryonic neurocranium morphogenesis [genetic interaction: PMID 27060628]
- fgf3 acts causally upstream of or within not thyroid gland development [mutant phenotype: PMID 16680726]
- fgf3 acts causally upstream of or within positive regulation of cell migration [genetic interaction: PMID 15509770]
- fgf3 acts causally upstream of or within posterior lateral line neuromast primordium migration [genetic interaction: PMID 18599504]
- fgf3 acts causally upstream of or within positive regulation of neuron differentiation [genetic interaction: PMID 15262889]
- fgf3 acts causally upstream of or within retina development in camera-type eye [genetic interaction: PMID 15809038]
- fgf3 acts causally upstream of or within midbrain development [genetic interaction: PMID 23789101]
- fgf3 acts causally upstream of or within oligodendrocyte differentiation [genetic interaction: PMID 16256099]
- fgf3 acts causally upstream of or within hindbrain development [mutant phenotype: PMID 14745965]
- fgf3 acts causally upstream of or within embryonic retina morphogenesis in camera-type eye [genetic interaction: PMID 19823566]
- fgf3 acts causally upstream of or within neuron development [genetic interaction: PMID 25478689]
- fgf3 acts causally upstream of or within otic vesicle formation [mutant phenotype: PMID 14757644]
- fgf3 acts causally upstream of or within positive regulation of neurogenesis [mutant phenotype: PMID 16077091]
- fgf3 acts causally upstream of or within negative regulation of apoptotic process [mutant phenotype: PMID 15229178]
- fgf3 acts causally upstream of or within locus ceruleus development [genetic interaction: PMID 17215310]
- fgf3 acts causally upstream of or within otolith development [genetic interaction: PMID 17522161]
- fgf3 acts causally upstream of or within inner ear morphogenesis [mutant phenotype: PMID 15228953]
Other statements:
- fgf3 (located in extracellular matrix) [direct assay: PMID 8622866]
- fgf3 (located in extracellular region) [direct assay: PMID 8622866]